Text mining of the figure suggests these Homo sapiens genes: CGAS, DDX41, TBK1, IRF3

Caption: Evasion of the DNA-sensor-mediated IFN-I signal pathway by HSV-1. Cytosolic DNA sensors, such as cGAS, IFI16, DDX41, and DAI, recognize double-stranded DNA in the cytosol and trigger IFN-I production through transmission of a series of signals. Multiple steps in the DNA-sensor-mediated IFN-I signal pathway can be targeted by HSV-1 proteins, including both DNA-sensor-mediated viral recognition and subsequent signaling. Solid lines indicate confirmed interactions between host molecules and HSV-1 proteins. Dashed lines indicate uncertain interactions that need to be studied further. CBP, CREB-binding protein; P, phosphate; Ub, ubiquitin.
Paper: Evasion of Cytosolic DNA-Stimulated Innate Immune Responses by Herpes Simplex Virus 1. Chunfu Zheng. J Virol. 2018 Mar 15;92(6):e00099-17. PMC5827395, F1
Pathway figure: Evasion of the DNA-sensor-mediated IFN-I signal pathway by HSV-1
